EC 3.1.2.2: palmitoyl-CoA hydrolase (BRENDA) (part 5 of 5)

King, K.L.; Young, M.E.; Kerner, J.; Huang, H.; OShea, K.M.; Alexson, S.E.; Hoppel, C.L.; Stanley, W.C. Diabetes or peroxisome proliferator-activated receptor alpha agonist increases mitochondrial thioesterase I activity in heart (2007), J. Lipid Res., 48, 1511-1517.
Organisms: Rattus norvegicus
Protein: Q6IMX8 (male Wistar)
Substrates and products: palmitoyl-CoA + H2O -> CoA + palmitate
Localisation: mitochondrion
Source tissue: heart (treatment with a PPARalpha agonist (peroxisome proliferator-activated receptor alpha agonist) increases MTE-1 mRNA, protein expression, and activity and the rate of palmitate export from isolated cardiac mitochondria, suggesting that MTE-I functions to regulate the concentration of long-chain fatty acyl-CoA in the mitochondrial matrix through the generation and export of free fatty acid anions. Thus, upregulation of MTE-I activity may prevent the accumulation of long-chain fatty acyl-CoA in the mitochondrial matrix when the heart is exposed to high levels of fatty acids)
Names used: mitochondrial thioesterase I; MTE-I

Dongol, B.; Shah, Y.; Kim, I.; Gonzalez, F.J.; Hunt, M.C. The acyl-CoA thioesterase I is regulated by PPARalpha and HNF4alpha via a distal response element in the promoter (2007), J. Lipid Res., 48, 1781-1791.
Organisms: Mus musculus
Protein: Acot1 (O55137)
Localisation: cytosol
Source tissue: liver (Acot1 mRNA levels are increased by 90fold in liver by treatment with Wy-14,643. Acot1 mRNA is also increased by 15fold in the liver of hepatocyte nuclear factor 4a (HNF4alpha) knockout animals. Acot1 is under regulation by an interplay between HNF4alpha and PPARalpha)
Names used: Acot1

Forwood, J.K.; Thakur, A.S.; Guncar, G.; Marfori, M.; Mouradov, D.; Meng, W.; Robinson, J.; Huber, T.; Kellie, S.; Martin, J.L.; Hume, D.A.; Kobe, B. Structural basis for recruitment of tandem hotdog domains in acyl-CoA thioesterase 7 and its role in inflammation (2007), Proc. Natl. Acad. Sci. USA, 104, 10382-10387.
Organisms: Mus musculus
Protein: Acot7 (Q91V12)
Natural substrates and products: role in eicosanoid synthesis and inflammation
Substrates and products: arachidonoyl-CoA + H2O -> CoA + arachidonate; lauroyl-CoA + H2O -> CoA + laurate; octanoyl-CoA + H2O -> CoA + octanoate; palmitoyl-CoA + H2O -> CoA + palmitate
Source tissue: macrophage (up-regulated by lipopolysaccharide and that overexpression of Acot7 in a macrophage cell line alters the production of prostaglandins D2 and E2)
Variants: D213A (mutation results in a strong reduction in catalytic activity); E39A (mutation does not affect activity); E39D/T198N (mutant displays a 4fold increase in the catalytic activity compared with wild-type Acot7); N24A (mutation results in a strong reduction in catalytic activity); T198A (mutation does not affect activity)
Crystal structure: hanging-drop vapor diffusion in 20% PEG 2000. Crystal structures of both the N- and C-terminal domains of the mouse enzyme. The quaternary arrangement in Acot7 features a trimer of hotdog fold dimers
Names used: Acot7; acyl-CoA thioesterase 7

Kim, S.J.; Zhang, Z.; Sarkar, C.; Tsai, P.C.; Lee, Y.C.; Dye, L.; Mukherjee, A.B. Palmitoyl protein thioesterase-1 deficiency impairs synaptic vesicle recycling at nerve terminals, contributing to neuropathology in humans and mice (2008), J. Clin. Invest., 118, 3075-3086.
Organisms: Homo sapiens, Mus musculus
Protein: PPT1 (P50897) [Homo sapiens]
Natural substrates and products: PPT1-knockout mice, PPT1 deficiency causes persistent membrane anchorage of the palmitoylated synaptic vesicle proteins, which hinder the recycling of the vesicle components that normally fuse with the presynaptic plasma membrane during synaptic vesicle exocytosis [Mus musculus]
Source tissue: brain (PPT1 is localized in the presynaptic compartment) [Mus musculus]; brain (PPT1 is localized in the presynaptic compartment and is most likely associated with the synaptosomes and synaptic vesicles. PPT1 deficiency causes an abnormally low level of synaptic vesicle proteins in the soluble fractions of the postmortem brain tissues from an infantile neuronal ceroid lipofuscinosis patient) [Homo sapiens]
Names used: palmitoyl protein thioesterase-1 [Mus musculus, Homo sapiens]; PPT1 [Mus musculus, Homo sapiens]

Cheng, F.; Wang, Q.; Chen, M.; Quiocho, F.A.; Ma, J. Molecular docking study of the interactions between the thioesterase domain of human fatty acid synthase and its ligands (2008), Proteins, 70, 1228-1234.
Organisms: Homo sapiens
Substrates and products: the ligand binding pocket of the thioesterase domain is a decisive factor in chain length specificity; palmitoyl-CoA + H2O -> CoA + palmitate (ligand-binding pocket of the thioesterase domain encompasses the catalytic triad of Ser2308, His2481, Asp2338. The hydrophobic interactions are the major decisive factor for the optimal binding of the alphatic chain of palmitate)
Inhibitors (-): C75 (binds the thioesterase domain in a similar orientation to that of palmitate, with its hydrophobic group buried inside the distal pocket and hydrophilic group interacting with the catalytic triad); orlistat (in the lowest-energy conformation, its central formylamino group is very close to the catalytic triad of the thioesterase domain. Its shorter chain is placed into the distal pocket where palmitate acyl chain binds and its longer chain extends into pocket 2)
Names used: FAS; fatty acid synthase thioesterase

Cheng, F.; Wang, Q.; Chen, M.; Quiocho, F.A.; Ma, J. Molecular docking study of the interactions between the thioesterase domain of human fatty acid synthase and its ligands (2008), Proteins Struct. Funct. Bioinform., 70, 1228-1234.
Organisms: Homo sapiens
Substrates and products: docking studies to the pocket of the catalytic triad Ser 2308, His 2481, and Asp 2338, using palmitate, and fatty acids with chain lengths of 12 to 20 carbon atoms. The ligand binding pocket of the thioesterase domain is a decisive factor in chain length specificity. Binding of palmitate results in the most favorable binding free enrgy among the fatty acids tested. The experimentally amino acids of the catalytic triad Ser2308, His2481, and Asp2338 are located very close to the carboxyl group of palmitate. The close location of Arg2482 to the carboxyl group of palmitate and the catalytic triad implies an important role of this residue in catalysis
Inhibitors (-): C75 (docking studies. C75 binds the thioestrase domain in a similar orientation to that of palmitate, with its hydrophobic group buried inside the distal pocket and hydrophilic group interacting with the catalytic triad); orlistat (docking studies, high binding affinity for the thioesterase domain)
Crystal structure: docking studies to the pocket of the catalytic triad Ser 2308, His 2481, and Asp 2338, using palmitate, and fatty acids with chain lengths of 12 to 20 carbon atoms. The ligand binding pocket of the thioesterase domain is a decisive factor in chain length specificity. Binding of palmitate results in the most favorable binding free enrgy among the fatty acids tested. The experimentally amino acids of the catalytic triad Ser2308, His2481, and Asp2338 are located very close to the carboxyl group of palmitate. The close location of Arg2482 to the carboxyl group of palmitate and the catalytic triad implies an important role of this residue in catalysis

Rodriguez-Guilbe, M.; Oyola-Robles, D.; Schreiter, E.R.; Baerga-Ortiz, A. Structure, activity, and substrate selectivity of the Orf6 thioesterase from Photobacterium profundum (2013), J. Biol. Chem., 288, 10841-10848.
Organisms: Photobacterium profundum, Photobacterium profundum SS9
Protein: Q93CG9 [Photobacterium profundum, Photobacterium profundum SS9]
Substrates and products: 3-hydroxybutyryl-CoA + H2O -> CoA + 3-hydroxybutyrate [Photobacterium profundum]; arachidonoyl-CoA + H2O -> CoA + arachidonate [Photobacterium profundum, Photobacterium profundum SS9]; benzoyl-CoA + H2O -> CoA + benzoate [Photobacterium profundum, Photobacterium profundum SS9]; eicosapentaenoyl-CoA + H2O -> CoA + eicosapentaenoate [Photobacterium profundum, Photobacterium profundum SS9]; enzyme assays reveal that Orf6 has a higher specific activity toward long-chain fatty acyl-CoA substrates (palmitoyl-CoA and eicosapentaenoyl-CoA) than toward short-chain or aromatic acyl-CoA substrates [Photobacterium profundum, Photobacterium profundum SS9]; palmitoyl-CoA + H2O -> CoA + palmitate [Photobacterium profundum, Photobacterium profundum SS9]
Variants: D17A (mutant shows no activity) [Photobacterium profundum]
Subunits: dimer (crystal structure, dimer of dimer) [Photobacterium profundum]
pH optimum: 7.5 (assay at) [Photobacterium profundum]
Temperature optimum: 25 °C (assay at) [Photobacterium profundum]
Crystal structure: determined at 1.05 A, revealing a hotdog hydrolase fold arranged as a dimer of dimers. A second crystal structure at 1.40 A iss obtained from a crystal that is grown in the presence of Mg2+, which reveals the presence of a binding site for divalent cations at a crystal contact. The Mg2+-bound structure shows localized conformational changes, and its active site is unoccupied, suggesting a mechanism to open the active site for substrate entry or product release [Photobacterium profundum]
Cloning: expressed as a GST-fusion protein in Escherichia coli [Photobacterium profundum]
Purification: using affinity chromatography [Photobacterium profundum]
Names used: Orf6 thioesterase [Photobacterium profundum]

Fernandez-Moya, R.; Leber, C.; Cardenas, J.; Da Silva, N. Functional replacement of the Saccharomyces cerevisiae fatty acid synthase with a bacterial type II system allows flexible product profiles (2015), Biotechnol. Bioeng., 112, 2618-2623 .
Organisms: Escherichia coli, Escherichia coli XL1-Blue
Natural substrates and products: palmitoyl-CoA + H2O -> CoA + palmitate [Escherichia coli, Escherichia coli XL1-Blue]; stearoyl-CoA + H2O -> CoA + stearate [Escherichia coli, Escherichia coli XL1-Blue]
Localisation: periplasm [Escherichia coli]
Cloning: expressed in Saccharomyces cerevisiae strain BY4741 [Escherichia coli]
Names used: eFAS [Escherichia coli]; TesA [Escherichia coli]; type II FAS [Escherichia coli]; type II fatty acid synthase [Escherichia coli]

Ukey, R.; Holmes, W.E.; Bajpai, R.; Chistoserdov, A.Y. Evaluation of thioesterases from Acinetobacter baylyi for production of free fatty acids (2017), Can. J. Microbiol., 63, 321-329 .
Organisms: Acinetobacter baylyi
Protein: tesB (Q6F7Q1)
Natural substrates and products: palmitoyl-CoA + H2O -> CoA + palmitate
Substrates and products: cis-methylene-9,10-hexadecanoyl-CoA + H2O -> CoA + cis-methylene-9,10-hexadecanoate; cis-palmitoleoyl-CoA + H2O -> CoA + palmitoleate; cis-vaccenoyl-CoA + H2O -> CoA + cis-vaccenate
Cloning: expressed in Escherichia coli strains JW1794-1 and RU42-RU48
Names used: AcTesB; acyl-CoA thioesterase

Moffat, C.; Bhatia, L.; Nguyen, T.; Lynch, P.; Wang, M.; Wang, D.; Ilkayeva, O.; Han, X.; Hirschey, M.; Claypool, S.; Seifert, E. Acyl-CoA thioesterase-2 facilitates mitochondrial fatty acid oxidation in the liver (2015), J. Lipid Res., 55, 2458-2470 .
Organisms: Mus musculus
Protein: Acot2 (Q9QYR9)
Natural substrates and products: acyl-CoA + H2O -> CoA + a carboxylate
Substrates and products: linoleoyl-CoA + H2O -> CoA + linoleate; no activity with octanoyl-CoA; myristoyl-CoA + H2O -> CoA + myristate; oleoyl-CoA + H2O -> CoA + oleate; palmitoyl-CoA + H2O -> CoA + palmitate
KM: 0.0033 mM for palmitoyl-CoA (at pH 7.6 and 37°C); 0.0033 mM for myristoyl-CoA (at pH 7.6 and 37°C)
Function: metabolism (the enzyme enhances fatty acid oxidation, possibly by mitigating the accumulation of fatty acid oxidation intermediates within the mitochondrial matrix. The enzyme increases proton leak in liver mitochondria)
Localisation: mitochondrion
Source tissue: hepatocyte; liver
Names used: ACOT2; acyl-CoA thioesterase-2